Category: B-cell activation
Organism: Homo sapiens
Source: UniProt keyword, keyword

Members (11):
- BANK1, BLNK, BST2, CXCR5, GAPT, ICOSLG, IGBP1, IKZF3, IL4, MS4A1, SKAP2